Organism: Homo sapiens

Receptors in cell-cell communication lists:
CNTN3 (Contactin-3): listed by ConnectomeDB2025; most lists have ligand and receptor the other way round; inferred from the human pair; PMID 20133774
CNTN4 (Contactin-4): listed by ConnectomeDB2025; most lists have ligand and receptor the other way round; inferred from the human pair; PMID 20133774
CNTN5 (Contactin-5): listed by ConnectomeDB2025; inferred from the human pair; PMID 20133774
CNTN6 (Contactin-6): listed by ConnectomeDB2025; most lists have ligand and receptor the other way round; inferred from the human pair; PMID 20133774
IL1RAPL1 (Interleukin-1 receptor accessory protein-like 1): listed by Cellinker (via LIANA)

Ligand: PTPRG
Protein name: Receptor-type tyrosine-protein phosphatase gamma